[Thyroglobulin]-3,5-diiodo-L-tyrosine
KEGG compound C16731

[Properties]
- Formula: C10H8I2N2O3R2

[Reactions]
- [Thyroglobulin]-3-iodo-L-tyrosine + Iodine <=> [Thyroglobulin]-3,5-diiodo-L-tyrosine + Hydroiodic acid (R08521, EC 1.11.1.8)
- [Thyroglobulin]-3,5-diiodo-L-tyrosine + [Thyroglobulin]-3-iodo-L-tyrosine + Hydrogen peroxide <=> Thyroglobulin triiodothyronine + Thyroglobulin dehydroalanine + 2 H2O (R08522, EC 1.11.1.8)
- 2 [Thyroglobulin]-3,5-diiodo-L-tyrosine + Hydrogen peroxide <=> [Thyroglobulin]-L-thyroxine + Thyroglobulin dehydroalanine + 2 H2O (R08523, EC 1.11.1.8)

[Cross-references]
- PubChem: 96023255
